USH2A (Usher syndrome 2A (autosomal recessive, mild))
Signalling relations curated in SPIKE. Organism: Homo sapiens.

- Member of: ALC (complex)
- Upstream: ADGRV1 activates (+) USH2A [Michalski 2007, PMID 17567809]
- Interacts with: MYO7A (Y2H) [PMID 16301217, 17567809]; VEZT [PMID 17567809]; WHRN [PMID 16301217]